vitamin D
Type: small molecule
Organism: Homo sapiens
Identifier: CHEBI:27300

Curated causal relations that act on it:
- Food intake (phenotype) up-regulates the quantity of vitamin D (small molecule) (indirect).
  Evidence (PMID 30080183; Homo sapiens): Ultraviolet radiation results in the conversion of 7-dehydrocholesterol to pre-vitamin D, which isomerizes to vitamin D in the skin. Vitamin D can also be obtained from nutrition.
- calciol (small molecule) up-regulates the quantity of vitamin D (small molecule) as its precursor.
  Evidence (PMID 30080183; Homo sapiens, skin): Ultraviolet radiation results in the conversion of 7-dehydrocholesterol to pre-vitamin D, which isomerizes to vitamin D in the skin
- GC (Vitamin D-binding protein) up-regulates the quantity of vitamin D (small molecule) by relocalization.
  Evidence (PMID 30080183; Homo sapiens, liver): Vitamin D-binding protein transports vitamin D to the liver, where it undergoes 25-hydroxylation by CYP2R1. CYP27B1 further hydroxylates 25-hydroxyvitamin D at the 1-alpha position, resulting in the formation of the active hormone 1,25-dihydroxyvitamin D.
- CYP2R1 (Vitamin D 25-hydroxylase) down-regulates the quantity of vitamin D (small molecule) by chemical modification.
  Evidence (PMID 30080183; Homo sapiens, liver): Vitamin D-binding protein transports vitamin D to the liver, where it undergoes 25-hydroxylation by CYP2R1. CYP27B1 further hydroxylates 25-hydroxyvitamin D at the 1-alpha position, resulting in the formation of the active hormone 1,25-dihydroxyvitamin D.